Organism: Paracoccus denitrificans PD1222
Source: RegPrecise 3
Regulator type: Transcription factor
Size: 3 genes in 1 operons
Method: comparative genomics reconstruction; positions are relative to the first gene's start codon

Regulated operons:
- PF00117-PF03473-pdxK. Site: ACCGGCCTA-(14)-ACTGGCACT-(6)-TAGGCCAGT at -86 (score 14.2). Genes: PF00117 (Pden_1435): Glutamine amidotransferase class-I; PF03473 (Pden_1436): Molybdenum cofactor sulfurase, C-terminal; pdxK (Pden_1437): Pyridoxal kinase (EC 2.7.1.35).

Regulon: PdxR2 regulon
Biological process: Pyridoxine biosynthesis
Regulator family: GntR/MocR
Regulator locus tag: Pden_1434
Regulog: PdxR2 - Rhodobacterales
